Reaction: Reduced acceptor (MNXM1102419) + hydroxylamine (MNXM730229) = NH4(+) (MNXM729302) + Acceptor (MNXM8975) + H2O (WATER)
Not balanced or not checked.

The same reaction in each source database:
- KEGG: Acceptor + Ammonia + H2O <=> Hydroxylamine + Reduced acceptor

Names: ammonia:acceptor oxidoreductase; hydroxylamine reductase
EC numbers: 1.7.99.1 (hydroxylamine reductase)
Source identifiers: KEGG R00284
MetaNetX MNXR106453
